cnep1r1, CTD nuclear envelope phosphatase 1 regulatory subunit 1 (Danio rerio)
============================================================

Lipid-related gene in the LIPID MAPS Proteome Database (LMP011959). Gene ID 550572. UniProt Q561X0.

Synonyms: tmem188; zgc:110674
Alternate names: nuclear envelope phosphatase-regulatory subunit 1; transmembrane protein 188
Function: May form with the serine/threonine protein phosphatase ctdnep1 an active complex dephosphorylating and activating lipins. Lipins are phosphatidate phosphatases that catalyze the conversion of phosphatidic acid to diacylglycerol and control the metabolism of fatty acids at differents levels. May indirectly modulate the lipid composition of nuclear and/or endoplasmic reticulum membranes and be required for proper nuclear membrane morphology and/or dynamics. May also indirectly regulate the production of lipid droplets and triacylglycerol (By similarity). {ECO:0000250}.
Similarity: Belongs to the CNEP1R1 family. {ECO:0000305}.
Subcellular Location: Nucleus membrane {ECO:0000250}; Multi-pass membrane protein {ECO:0000250}. Cytoplasm {ECO:0000250}.
Reactome pathways: Depolymerisation of the Nuclear Lamina; Mitotic Prophase; M Phase; Nuclear Envelope Breakdown
GO process: lipid metabolic process (IEA); positive regulation of protein dephosphorylation (ISS); positive regulation of triglyceride biosynthetic process (ISS)
GO component: cytoplasm (ISS); integral component of membrane (IEA); Nem1-Spo7 phosphatase complex (ISS); nuclear membrane (ISS)
Domains: Nuclear envelope phosphatase-regulatory subunit 1